Pathway figure: Scheme of the EGR-1/GGPPS/ERK 1/2 pathway
Paper: GGPPS, a New EGR-1 Target Gene, Reactivates ERK 1/2 Signaling through Increasing Ras Prenylation. Ning Shen, et al. Am J Pathol. 2011 Dec;179(6):2740-2750. PMC3260860, F6
Possible Homo sapiens genes, matched automatically to the figure's text: GRB2, ELK1, EGR1

Caption: The scheme of the EGR-1/GGPPS/ERK 1/2 pathway. Cigarette smoke extract (CSE) exposure can activate the MAPK pathway, which is responsible for EGR-1 activation. Up-regulated EGR-1 can activate transcription of its target gene GGPPS, which is responsible for geranylation of Ras GTP-binding proteins. Thus, geranylated Ras can bind to the plasma membrane and reactivate the ERK 1/2 MAPK pathway.
